Pathway: Secondary metabolite biosynthesis
Organism: Aspergillus kawachii (strain NBRC 4308) (White koji mold) (Aspergillus awamori var. kawachi)

Class: Secondary metabolite biosynthesis

Member: Malformin synthetase mlfA, gene mlfA, UniProt G7XQ31, EC 6.3.2.-
  Function: Nonribosomal peptide synthetase; part of the gene cluster that mediates the biosynthesis of malformins, cyclic pentapeptides with a disulfide bond between 2 consecutive cysteins, that show potential anti-tumor as well as antimalarial and antitrypanosomal properties (PubMed:30560908). The nonribosomal peptide synthetase mlfA is responsible of the formation of the cyclic pentapeptide (Probable). The malformin biosynthesis clusters in malformin-producing fungi also contain enzymes involved in the formation of the disulfide bond between the two consecutive cysteins within malformins, in addition to additional tailoring enzymes such as methyltransferases or oxidoreductases. They are also composed of up to 4 major facilitator superfamily transporters, and transcription factors probably involved in the regulation of the expression of those clusters (Probable).
  Evidence for the pathway: curator inference (PMID:30560908)
